MNXR156517: Lipopolysaccharide with a very long O-antigenconsisting of 15 repeat unitsgroup O:42 export

Reaction: Periplasmic lipopolysaccharide group O:42 with a very long O antigen polysaccharide [side 1] = Periplasmic lipopolysaccharide group O:42 with a very long O antigen polysaccharide [side 2]
Mass and charge balanced. Transport between compartments.

The same reaction in each source database:
- BiGG EX_LPS42_VL_e (Lipopolysaccharide with a very long O-antigenconsisting of 15 repeat unitsgroup O:42 export): Periplasmic lipopolysaccharide group O:42 with a very long O antigen polysaccharide [model boundary] = Periplasmic lipopolysaccharide group O:42 with a very long O antigen polysaccharide [extracellular]
- BiGG LPS42TVL (Lipopolysaccharide with very long O-antigen consisting of 100 repeat units group O:42 lpt translocase via ATP binding cassette): Periplasmic lipopolysaccharide group O:42 with a very long O antigen polysaccharide [extracellular] = Periplasmic lipopolysaccharide group O:42 with a very long O antigen polysaccharide [periplasm]
